Stigmasterol
organism not stated, Comparative Toxicogenomics Database, MeSH D013265

Interactions in context:
- [myrrh resin results in increased abundance of Stigmasterol] which binds to AKT1 protein (PMID 35317323)
- [myrrh resin results in increased abundance of Stigmasterol] which binds to EGFR protein (PMID 35317323)
- KNG1 protein modified form affects the susceptibility to Stigmasterol (PMID 23454145)
- [myrrh resin results in increased abundance of Stigmasterol] which binds to VEGFA protein (PMID 35317323)
